Organism: Homo sapiens
Source: GPCRdb, functional category of intercellular communication
Parent category: receptor

Members (76):
1. AGTR1, AGTR2, APLNR, AVPR1A, AVPR1B, AVPR2, BDKRB1, BDKRB2, BRS3, C3AR1, C5AR1, C5AR2, CCKAR, CCKBR, EDNRA, EDNRB, F2R, F2RL1, F2RL2, F2RL3, FPR1, FPR2, FPR3, GALR1, GALR2, GALR3, GHSR, GNRHR, GRPR, HCRTR1, HCRTR2, KISS1R, MC1R, MC2R, MC3R, MC4R, MC5R, MCHR1, MCHR2, MLNR, NMBR, NMUR1, NMUR2, NPBWR1, NPBWR2, NPFFR1, NPFFR2, NPSR1, NPY1R, NPY2R
2. NPY4R, NPY5R, NPY6R, NTSR1, NTSR2, OPRD1, OPRK1, OPRL1, OPRM1, OXTR, PRLHR, QRFPR, RXFP1, RXFP2, RXFP3, RXFP4, SSTR1, SSTR2, SSTR3, SSTR4, SSTR5, TACR1, TACR2, TACR3, TRHR, UTS2R

Category: class a rhodopsin peptide